tspan18b (ZFIN:ZDB-GENE-040718-137)
Organism: Danio rerio
Type: Gene Ontology causal activity model

Annotated activities:
- tspan18b acts causally upstream of or within regulation of angiogenesis [PMID 31097478]